Causal activity model. Organism: Homo sapiens.

1. protein serine/threonine kinase activity, enabled by SIK2 [direct assay: PMID 26983400]
   input: EP300 [PMID 26983400]
   directly negatively regulates (-) step 4 (EP300 acetyltransferase activity) [direct assay: PMID 21084751]; step 2 (EP300 protein binding) [direct assay: PMID 26983400]
2. protein binding, enabled by EP300 [direct assay: PMID 26983400]
   input: PPARA [PMID 26983400]
   directly positively regulates (+) step 3 (PPARA DNA-binding transcription activator activity) [direct assay: PMID 26983400]
3. DNA-binding transcription activator activity, enabled by PPARA [direct assay: PMID 26983400]
4. acetyltransferase activity, enabled by EP300 [direct assay: PMID 21084751]
   input: MLXIPL [PMID 21084751]
   occurs in: chromatin [PMID 21084751]
   directly positively regulates (+) step 5 (MLXIPL DNA-binding transcription factor binding) [direct assay: PMID 21084751]
5. DNA-binding transcription factor binding, enabled by MLXIPL [direct assay: PMID 21084751]
   occurs in: chromatin [PMID 21084751]
   directly positively regulates (+) step 6 (MLXIPL DNA-binding transcription activator activity) [direct assay: PMID 21084751]
6. DNA-binding transcription activator activity, enabled by MLXIPL [direct assay: PMID 21084751]
   occurs in: chromatin [PMID 21084751]
   part of: lipid biosynthetic process [PMID 21084751]

Gene products: EP300, MLXIPL, PPARA, SIK2

Model: SP_SIK2-actvity-on-P300